SynGO synapse annotation of Mink1
Organism: Rattus norvegicus
Type: Gene Ontology causal activity model
Rationale: Figure 1C: MINK and TNIK enriched in PSD biochemical fractions prepared from rat brain, as compared to S1, S2, P1, P2 fractions. Figure 1D: In cultured hippocampal neurons at DIV23, a polyclonal antibody against MINK/TNIK showed localization to synaptic puncta (co-staining with Bassoon and Phalloidin, resolution does not allow for distinction between pre/post-synapse). Figure 2C: RNAi knockdown of MINK in hippocampal cultures after 18 DIV significantly reduced dendritic arbor complexity relative to control neurons. Figure 3: MINK and TNIK knockdown modulate spine density and surface expression of AMPA receptors. Figure 4: MINK and TNIK localization in neurons is modulated by the activation state of Rap2. Figure 6: MINK blocks Rap2-mediated reduction in surface GluR1 clusters.. Experimental description: Figure 1: "Western blot analysis of postnuclear supernatants isolated from adult rat tissues." "MINK RNAi: 5'-GATCCCCGTACTCTCACCATCGCAATTTCAAGAGAATTGCGATGGTGAGAGTACTTTTTGGAAA-3' and 5'-AGCTTTTCCAAAAAGTACTCTCACCATCGCAATTCTCTTGAAATTGCGATGGTGAGAGTACGGG-3'. MINK RNAi sequences previously validated by (McCarty et al., 2005) were adapted for insertion into pSuper." antibody: MINK and MINK/TNIK antibodies from GeneTex

Annotated activities:
1. activity of Mink1 [PMID 21048137]
   occurs in: postsynapse [PMID 21048137]

Gene products: Mink1